# 1-Nitropyrene
KEGG compound C14421

## Properties
- Formula: C16H9NO2
- Exact mass: 247.0633
- Mol weight: 247.2482

## Cross-references
- CAS: 5522-43-0
- PubChem: 17395421
- ChEBI: 34107
- NIKKAJI: J1.838D
